MNXR100477: Binding of guar gums with deoxyxholic acid in the intestinal lumen, reducing serum cholsterol levels.

Reaction: Gums + deoxycholate = Guar gum-deoxyxholic acid complex
Not balanced or not checked.
Compounds:
- Gums (MNXM163404; biggM:gum)
- deoxycholate (MNXM738432; chebi:23614), C24H39O4, charge -1, SMILES C[C@H](CCC(=O)[O-])[C@H]1CC[C@H]2[C@@H]3CC[C@@H]4C[C@H](O)CC[C@]4(C)[C@H]3C[C@H](O)[C@]12C
- Guar gum-deoxyxholic acid complex (MNXM164825; biggM:gumdchac)

The same reaction in each source database:
- BiGG GUMDCHAe (Binding of guar gums with deoxyxholic acid in the intestinal lumen, reducing serum cholsterol levels.): Guar gum-deoxyxholic acid complex = Deoxycholate + Gums
